Compound: trans-2-Octenal
KEGG compound C21138
Also called: (E)-Oct-2-enal

Properties:
* Formula: C8H14O
* Exact mass: 126.1045
* Mol weight: 126.20

Reactions:
* Pyruvate + trans-2-Octenal <=> (S)-3-Acetyloctanal + CO2 (R11141, EC 2.2.1.12)

Pathways:
* Prodigiosin biosynthesis (map00333)
* Metabolic pathways (map01100)
* Biosynthesis of secondary metabolites (map01110)

Modules:
* Prodigiosin biosynthesis, L-proline => prodigiosin (M00837)

Cross-references:
* PubChem: 313046618
